bile acid 7alpha-dehydroxylation (MetaCyc pathway; reactions matched in BKMS-react)

1. lithocholate + NAD+ = 3-oxo-5beta-cholan-24-oate + NADH + H+
   enzyme: indanol dehydrogenase (EC 1.1.1.112) [Homo sapiens AKR1C1, AKR1C2]; 3alpha-hydroxysteroid 3-dehydrogenase (Re-specific) (EC 1.1.1.213); 3alpha(17beta)-hydroxysteroid dehydrogenase (NAD+) (EC 1.1.1.239) [Homo sapiens AKR1C3, HSD17B2, HSD17B8, HSD17B6, HSD17B10; Mus musculus Hsd17b2, Hsd17b8, Hsd17b6, Hsd17b10]; 3alpha-hydroxysteroid 3-dehydrogenase (Si-specific) (EC 1.1.1.50); 3alpha-hydroxycholanate dehydrogenase (NAD+) (EC 1.1.1.52)
   note: NADP+ (see R11145); natural substrates
   ids: KEGG R04139; MetaCyc 1.1.1.52-RXN; SABIO-RK 3860; BRENDA BR29316
2. 7alpha-Hydroxy-3-oxochol-24-oyl-CoA + NAD+ <=> 7alpha-Hydroxy-3-oxochol-4-en-24-oyl-CoA + NADH + H+
   enzyme: 3-oxocholoyl-CoA 4-desaturase (EC 1.3.1.115)
   note: natural substrates
   ids: MetaCyc RXN-17400; BRENDA BR52277
3. 7alpha,12alpha-Dihydroxy-3-oxochol-24-oyl-CoA + NAD+ <=> 7alpha,12alpha-Dihydroxy-3-oxochol-4-en-24-oyl-CoA + NADH + H+
   enzyme: 3-oxocholoyl-CoA 4-desaturase (EC 1.3.1.115)
   note: natural substrates
   ids: MetaCyc BAI3OXO-OXRED-RXN; BRENDA BR52278
4. ATP + cholate + CoA = AMP + diphosphate + choloyl-CoA
   enzyme: cholate-CoA ligase (EC 6.2.1.7) [Homo sapiens SLC27A2, SLC27A5; Mus musculus Slc27a2, Slc27a5]
   note: natural substrates
   ids: KEGG R02794; MetaCyc CHOLATE--COA-LIGASE-RXN; BRENDA BR90
5. 7alpha,12alpha-dihydroxy-3-oxochol-4-en-24-oyl-CoA + cholate = 7alpha,12alpha-dihydroxy-3-oxochol-4-enoate + choloyl-CoA
   enzyme: bile acid CoA-transferase (EC 2.8.3.25)
   note: natural substrates
   ids: MetaCyc RXN-21335
6. 7alpha-hydroxy-3-oxochol-4-en-24-oyl-CoA + cholate = 7alpha-hydroxy-3-oxochol-4-enoate + choloyl-CoA
   enzyme: bile acid CoA-transferase (EC 2.8.3.25)
   note: natural substrates
   ids: MetaCyc RXN-21338
7. deoxycholic acid + NAD+ = 12alpha-hydroxy-3-oxo-5beta-cholan-24-oic acid + NADH + H+
   enzyme:  (EC 1.1.1); 3alpha-hydroxysteroid 3-dehydrogenase (Re-specific) (EC 1.1.1.213); 3beta-hydroxysteroid 3-dehydrogenase (EC 1.1.1.270) [Homo sapiens HSD3B1, AKR1C1, HSD17B7, DHRS11; Mus musculus Hsd3b1, Hsd3b4, Hsd3b5, Hsd17b7, Dhrs11; Saccharomyces cerevisiae S288C ERG27]; 3alpha-hydroxycholanate dehydrogenase (NADP+) (EC 1.1.1.392); 3alpha-hydroxysteroid 3-dehydrogenase (Si-specific) (EC 1.1.1.50); 3alpha-hydroxycholanate dehydrogenase (NAD+) (EC 1.1.1.52)
   note: natural substrates
   ids: MetaCyc RXN-17396,RXN-21337_WOP; BRENDA BS188317
8. ATP + chenodeoxycholate + CoA = AMP + diphosphate + chenodeoxycholoyl-CoA
   enzyme: cholate-CoA ligase (EC 6.2.1.7) [Homo sapiens SLC27A2, SLC27A5; Mus musculus Slc27a2, Slc27a5]
   note: natural substrates
   ids: KEGG R08743; MetaCyc RXN-17398; BRENDA BS345
9. 3-dehydrodeoxycholate + NAD+ = 12-alpha-hydroxy-3 oxochol-4-enoate + NADH + H+
   enzyme: 3-dehydro-bile acid DELTA4,6-reductase (EC 1.3.1.114)
   note: natural substrates
   ids: MetaCyc RXN-19428
10. 3-dehydrolithocholate + NAD+ = 3-oxochol-4-en-24-oate + NADH + H+
   enzyme: 3-dehydro-bile acid DELTA4,6-reductase (EC 1.3.1.114)
   note: natural substrates
   ids: MetaCyc RXN-21341
11. choloyl-CoA + NAD+ = 3-oxocholoyl-CoA + NADH + H+
   enzyme: 3alpha-hydroxysteroid 3-dehydrogenase (Re-specific) (EC 1.1.1.213); 3alpha-hydroxy bile acid-CoA-ester 3-dehydrogenase (EC 1.1.1.395)
   note: natural substrates
   ids: MetaCyc BAIAEUBSP-RXN; BRENDA BS230635_WOP
12. 7alpha,12alpha-Dihydroxy-3-oxochol-4-enoate <=> 12alpha-Hydroxy-3-oxochola-4,6-dienoate + H2O
   enzyme: bile-acid 7alpha-dehydratase (EC 4.2.1.106)
   note: natural substrates
   ids: KEGG R07318; MetaCyc RXN-21336; SABIO-RK 8493; BRENDA BS375014
13. 7alpha-hydroxy-3-oxochol-4-enoate = 3-oxochol-4,6-dienoate + H2O
   enzyme: bile-acid 7alpha-dehydratase (EC 4.2.1.106)
   note: natural substrates
   ids: MetaCyc RXN-21339; BRENDA BS433347
14. chenodeoxycholoyl-CoA + NAD+ = 3-dehydrochenodeoxycholoyl-CoA + NADH + H+
   enzyme: 3alpha-hydroxy bile acid-CoA-ester 3-dehydrogenase (EC 1.1.1.395)
   note: natural substrates
   ids: MetaCyc RXN-17399
15. 12-alpha-hydroxy-3 oxochol-4-enoate + NAD+ = 12-alpha-hydroxy-3 oxochola-4,6-dienoate + NADH + H+
   enzyme: 3-dehydro-bile acid DELTA4,6-reductase (EC 1.3.1.114)
   note: natural substrates
   ids: MetaCyc RXN-19429
16. 3-oxochol-4-en-24-oate + NAD+ = 3-oxochol-4,6-dienoate + NADH + H+
   enzyme: 3-dehydro-bile acid DELTA4,6-reductase (EC 1.3.1.114)
   note: natural substrates
   ids: MetaCyc RXN-21340
Gene names in square brackets are Swiss-Prot proteins with that EC number.